# 3alpha-Hydroxy-2alpha-methyl-5alpha-androstan-17-one
KEGG compound C14956
Also called: 2alpha-Methylandrosterone

[Properties]
Formula: C20H32O2
Exact mass: 304.2402
Mol weight: 304.4669

[Cross-references]
PubChem: 17395954
ChEBI: 79480
NIKKAJI: J486.923K
